Pathway figure: Transcriptomic analysis of dietary G
Paper: Characteristics of Gracilariopsis lemaneiformis hydrocolloids and their effects on intestine PPAR signaling and liver lipid metabolism in Oreochromis niloticus: A multiomics analysis. Jia-Wei Shen, et al. Heliyon. 2024 Dec 15;10(23). PMC11635660, F2
Candidate Homo sapiens genes, from OCR of the figure and alias matching: CDO1, ACLY, GAL3ST1, HADH, SMPDL3B, INSIG1

Caption: Transcriptomic analysis of dietary G. lemaneiformis hydrocolloids in O. niloticus intestine: upregulated and downregulated gene expression of GO terms and KEGG pathways.(A). Relationship of detected gene expressions: Red spots indicate upregulated genes, whereas blue spots indicate downregulated genes.(B). Analysis of BP, CC, and MF: major biofunctions affected by G. lemaneiformis hydrocolloids.(C). Functional linkage: bifunctional relationships of G. lemaneiformis hydrocolloids in O. niloticus intestine KEGG pathways. (For interpretation of the references to color in this figure legend, the reader is referred to the Web version of this article.)
